Pathway figure: ECM deposition-induced inflammation and fibrosis
Paper: Extracellular matrix dysregulation in PCOS: pathogenesis, therapeutic strategies, and innovative technologies. Yunxi Liu, et al. J Biol Eng. 2025;19(NA). PMC12229020, F1
Text mining of the figure suggests these Homo sapiens genes: SIRT1, JUN, LOX, CORT, NLRP3

Caption: Schematic representation of ECM deposition-induced inflammation and fibrosis. A IL-1β induces LOX overexpression in PCOS ovaries through the ERK1/2-JNK-cJun pathway. B LOX interacts with AGEs to regulate collagen synthesis. C Altered TGF-β signaling contributes to a prenatal propensity to PCOS or polycystic ovary development. D High fibrillin-3 expression predisposes individuals to develop PCOS, and increased levels of fibrotic factors accompany NLRP3 overexpression. E The increased expression of 11β-HSD1 disrupts insulin signaling and ECM remodeling. LOX, lysyl oxidase; AGEs, advanced glycation end products; TGF-β, transforming growth factor beta; NLRP3, NOD-like receptor family pyrin domain containing 3; CTGF, connective tissue growth factor; α-SMA, α-smooth muscle actin. Image created with bioRender.com
